EC 5.4.99.2: methylmalonyl-CoA mutase (BRENDA) (part 4 of 4)
Reaction: (R)-methylmalonyl-CoA = succinyl-CoA

Organism:
- no activity in; Solanum tuberosum [Paizs 2008]

References:
[Paizs 2008] Paizs, C.; Diemer, T.; Retey, J. The putative coenzyme B12-dependent methylmalonyl-CoA mutase from potatoes is a phosphatase (2008), Bioorg. Chem., 36, 261-264.